EC 1.13.12.1: arginine 2-monooxygenase (BRENDA)
Reaction: L-arginine + O2 = 4-Guanidinobutanamide + CO2 + H2O
Class: Oxidoreductases > Acting on single donors with incorporation of molecular oxygen (oxygenases) > With incorporation of one atom of oxygen (internal monooxygenases or internal mixed-function oxidases)
Synonyms: arginine decarboxy-oxidase, arginine decarboxylase, arginine monooxygenase, arginine oxygenase (decarboxylating), oxygenase, arginine 2-mono-
BRENDA pathways: arginine metabolism
KEGG pathways: Arginine and proline metabolism
MetaCyc pathways: L-arginine degradation X (arginine monooxygenase pathway)

Protein:
- Streptomyces griseus, Brevibacterium lipolyticum, Pimelobacter simplex, Streptomyces alboviridis, Streptomyces albus, Streptomyces violaceoruber, Arthrobacter globiformis, Brevibacterium helvolum [Flashner 1974, Yorifuji 1989, Olomucki 1968, Van Thoai 1962a, Van Thoai 1962b, Kaneoke 1993]
- IFO 12073; Brevibacterium helvolum [Yorifuji 1989]
- IFO 12137, no activity in Arthrobacter globiformis IFO 12136; Arthrobacter globiformis [Yorifuji 1989]

Natural substrates and products:
- L-arginine + O2 -> ? (dual route of L-arginine degradation, oxygenase pathway being major route); Arthrobacter globiformis, Brevibacterium helvolum [Kaneoke 1993]
- L-arginine + O2 -> ? (growth on arginine: arginine oxygenase pathway); Pimelobacter simplex, Arthrobacter globiformis, Brevibacterium helvolum, Brevibacterium lipolyticum [Yorifuji 1989]

Substrates and products:
- highly specific, no reaction aerobically in presence of ferricyanide; Streptomyces griseus, Streptomyces albus, Streptomyces violaceoruber, Streptomyces alboviridis [Van Thoai 1962a]
- no activity with D-amino acids or glycine, L-leucine, L-valine, L-lysine, L-tryptophan; Streptomyces griseus [Van Thoai 1962a]
- no activity with L-lysine; Streptomyces griseus [Flashner 1974]
- canavanine + O2 -> 3-guanidoxypropionamide + CO2 + H2O; Streptomyces griseus [Van Thoai 1962a, Van Thoai 1962b]
- canavanine + O2 -> 3-guanidoxypropionamide + CO2 + H2O (i.e. 2-amino-4-(guanidinooxy)butyrate, poor substrate); Streptomyces griseus [Flashner 1974]
- homoarginine + O2 -> 5-guanidinovaleramide + CO2 + H2O; Streptomyces griseus [Flashner 1974, Van Thoai 1962a]
- homoarginine + O2 -> 5-guanidinovaleramide + CO2 + H2O (poor substrate); Streptomyces griseus [Van Thoai 1962b]
- L-arginine + O2 -> 4-guanidinobutanamide + CO2 + H2O; Streptomyces griseus, Pimelobacter simplex, Arthrobacter globiformis, Brevibacterium helvolum, Brevibacterium lipolyticum, Streptomyces albus, Streptomyces violaceoruber, Streptomyces alboviridis [Flashner 1974, Yorifuji 1989, Olomucki 1968, Van Thoai 1962a, Van Thoai 1962b, Kaneoke 1993]

Cofactors:
- flavin (FAD); Streptomyces griseus [Olomucki 1968]
- flavin (flavoprotein); Streptomyces griseus [Flashner 1974, Olomucki 1968]
- flavin (required for full activity); Pimelobacter simplex, Arthrobacter globiformis, Brevibacterium helvolum, Brevibacterium lipolyticum [Yorifuji 1989]

Inhibitors (-):
- Chloroacetophenone; Streptomyces griseus [Van Thoai 1962a]
- diethyldicarbonate (modifies one histidyl residue per flavin); Streptomyces griseus [Flashner 1974]
- homoarginine (competitive to L-arginine); Streptomyces griseus [Flashner 1974]
- iodoacetate; Streptomyces griseus [Van Thoai 1962a]
- oxygen (inactivation); Streptomyces griseus [Van Thoai 1962a]
- p-chloromercuribenzoate; Streptomyces griseus [Van Thoai 1962a]

KM:
- 100 mM for homoarginine; Streptomyces griseus [Van Thoai 1962b]
- 2.3 mM for L-arginine; Streptomyces griseus [Van Thoai 1962a]
- 81 mM for canavanine; Streptomyces griseus [Van Thoai 1962b]

Specific activity:
- 0.0004 µmol/min/mg; Brevibacterium lipolyticum [Yorifuji 1989]
- 0.02 µmol/min/mg; Arthrobacter globiformis [Yorifuji 1989]
- 0.05 µmol/min/mg; Pimelobacter simplex [Yorifuji 1989]
- 0.07 µmol/min/mg; Brevibacterium helvolum [Yorifuji 1989]

Source tissue:
- mycelium; Streptomyces griseus [Flashner 1974, Olomucki 1968]

pH optimum:
- 6.1 (canavanine); Streptomyces griseus [Flashner 1974, Van Thoai 1962b]
- 8 (homoarginine); Streptomyces griseus [Flashner 1974, Van Thoai 1962b]
- 8.8; Streptomyces griseus [Van Thoai 1962a]
- 9 (L-arginine); Streptomyces griseus [Flashner 1974]

Temperature optimum:
- 30 °C (assay at); Pimelobacter simplex, Arthrobacter globiformis, Brevibacterium helvolum, Brevibacterium lipolyticum [Yorifuji 1989]

Stability:
- dithionite and thioglycolate protect against inactivation by O2; Streptomyces griseus [Flashner 1974]
- L-arginine protects against inactivation by O2; Streptomyces griseus [Flashner 1974, Van Thoai 1962a]
- partially purified enzyme is rather unstable; Brevibacterium helvolum [Yorifuji 1989]
- storage in N2-atmosphere protects against inactivation by O2; Streptomyces griseus [Flashner 1974]

Oxidation stability:
- inactivated by O2; Streptomyces griseus [Van Thoai 1962a]
- partially purified enzyme extremely unstable in presence of O2; Streptomyces griseus [Flashner 1974]

Purification:
- partial; Brevibacterium helvolum [Yorifuji 1989]

References:
[Flashner 1974] Flashner, M.S.; Massey, V. Flavoprotein oxygenases (1974), Mol. Mech. Oxygen Activ. (Hayaishi, O., ed.) Academic Press, New York, , 245-283.
[Yorifuji 1989] Yorifuji, T.; Hirabayashi, K.; Nagashima, T.; Inagaki, N.; Shimizu, E.; Imada, K.; Katsumi, T.; Sawamura, S. Distribution of the arginine oxygenase pathway among Coryneforme bacteria (1989), Agric. Biol. Chem., 53, 1103-1110.
[Olomucki 1968] Olomucki, A.; Pho, D.B.; Lebar, R.; Delcambe, L.; Thoai, N.V. Arginine oxygenase (decarboxylating). V. Purification and flavin nature (1968), Biochim. Biophys. Acta, 151, 353-366.
[Van Thoai 1962a] Van Thoai, N.; Olomucki, A. Arginine decarboxy-oxydase. I. Character and nature of the enzyme (1962), Biochim. Biophys. Acta, 59, 533-544.
[Van Thoai 1962b] Van Thoai, N.; Olomucki, A. Arginine decarboxy-oxydase. II. Oxidation of canavanine and homoarginine to beta-guanidoxypropionamide and delta-guanidovaleramide (1962), Biochim. Biophys. Acta, 59, 545-552.
[Kaneoke 1993] Kaneoke, M.; Shiota, K.; Kusunose, M.; Shimizu, E.; Yorifuji, T. Function of the arginine oxygenase pathway in utilization of L-arginine-related compounds in Arthrobacter globiformis and Brevibacterium helvolum (1993), Biosci. Biotechnol. Biochem., 57, 814-820.